Transcription factor: PHOX2B (paired like homeobox 2B)
Organism: Homo sapiens
Source: CollecTRI
Content: signed transcription factor to target gene interactions collected from curated and text-mined resources

Activated targets (14):
- ALK (ALK receptor tyrosine kinase): ExTRI, GEREDB, TRRUST; PMID 20957039
- DBH (dopamine beta-hydroxylase): ExTRI, GEREDB, GOA, TRRUST; PMID 10395798, 11034547, 15888479, 16280598, 19573018, 20875861, 23873030, 9798905
- FOS (Fos proto-oncogene, AP-1 transcription factor subunit): ExTRI, NTNU curated; PMID 10395798
- GAD1 (glutamate decarboxylase 1): ExTRI (sign from the factor's usual mode); PMID 21962230
- HAND1 (heart and neural crest derivatives expressed 1): ExTRI (sign from the factor's usual mode); PMID 16280598
- HAND2 (heart and neural crest derivatives expressed 2): ExTRI (sign from the factor's usual mode); PMID 10952904
- HPCAL1 (hippocalcin like 1): ExTRI (sign from the factor's usual mode); PMID 23873030
- ISL1 (ISL LIM homeobox 1): GEREDB; PMID 12399315
- PHOX2A (paired like homeobox 2A): ExTRI, NTNU curated, Pavlidis2021, TFactS, TRRUST; PMID 11549713, 11752063, 15888479
- PHOX2B (paired like homeobox 2B): ExTRI, GOA, HTRI, TFactS; PMID 10395798, 16144830, 16280598, 23103552
- RET (ret proto-oncogene): ExTRI, Pavlidis2021; PMID 16127999, 19853745, 21677782
- SLC6A2 (solute carrier family 6 member 2): GOA; PMID 19573018
- TH (tyrosine hydroxylase): ExTRI (sign from the factor's usual mode); PMID 9798905
- TLX2 (T cell leukemia homeobox 2): ExTRI, GEREDB, TRRUST; PMID 16402914, 17505528, 20044949

Repressed targets (3):
- MSX1 (msh homeobox 1): TRRUST; PMID 18201699
- OLIG2 (oligodendrocyte transcription factor 2): GEREDB; PMID 12399315
- PAX6 (paired box 6): GEREDB; PMID 12399315
